MNXR118214: spinosyn 2'-O-methyltransferase

Reaction: S-adenosyl-L-homocysteine (MNXM1102167) + H(+) (MNXM1) + 2'-O-methyl-rhamnosyl tetracyclic spinosyn pseudoaglycone (MNXM97380) = S-adenosyl-L-methionine (MNXM1363767) + rhamnosyl tetracyclic spinosyn pseudoaglycone (MNXM97605)
Mass and charge balanced.
Compounds:
- S-adenosyl-L-homocysteine (MNXM1102167; chebi:57856), C14H20N6O5S, charge 0, SMILES NC1=NC=NC2=C1N=CN2[C@@H]1O[C@H](CSCC[C@H]([NH3+])C(=O)[O-])[C@@H](O)[C@H]1O
- H(+) (MNXM1; mnx:PROTON), H, charge 1, SMILES [H+]
- 2'-O-methyl-rhamnosyl tetracyclic spinosyn pseudoaglycone (MNXM97380; metacycM:CPD-14632), C31H46O9, charge 0, SMILES CC[C@H]1CCC[C@H](O)[C@@H](C)C(=O)C2=C[C@@H]3[C@@H](C=C[C@@H]4C[C@@H](O[C@@H]5O[C@@H](C)[C@H](O)[C@@H](O)[C@H]5OC)C[C@@H]34)[C@@H]2CC(=O)O1
- S-adenosyl-L-methionine (MNXM1363767; chebi:59789), C15H23N6O5S, charge 1, SMILES C[S+](CC[C@H]([NH3+])C(=O)[O-])C[C@H]1O[C@@H](N2C=NC3=C2N=CN=C3N)[C@H](O)[C@@H]1O
- rhamnosyl tetracyclic spinosyn pseudoaglycone (MNXM97605; metacycM:CPD-14631), C30H44O9, charge 0, SMILES CC[C@H]1CCC[C@H](O)[C@@H](C)C(=O)C2=C[C@@H]3[C@@H](C=C[C@@H]4C[C@@H](O[C@@H]5O[C@@H](C)[C@H](O)[C@@H](O)[C@H]5O)C[C@@H]34)[C@@H]2CC(=O)O1

The same reaction in each source database:
- MetaCyc RXN-13631 (spinosyn 2'-O-methyltransferase): S-adenosyl-L-methionine + rhamnosyl tetracyclic spinosyn pseudoaglycone => 2'-O-methyl-rhamnosyl tetracyclic spinosyn pseudoaglycone + S-adenosyl-L-homocysteine + H+
- ModelSEED rxn41561 (spinosyn 2'-O-methyltransferase): S-Adenosyl-L-methionine + (2R,3aS,5aR,5bS,9S,13S,14R,16aS,16bR)-9-ethyl-13-hydroxy-14-methyl-2-{[(3R,4R,5R,6S)-3,4,5-trihydroxy-6-methyloxan-2-yl]oxy}-1H,2H,3H,3aH,5aH,5bH,6H,7H,9H,10H,11H,12H,13H,14H,15H,16aH,16bH-as-indaceno[3,2-d]oxacyclododecane-7,15-dione = S-Adenosyl-homocysteine + H+ + (2R,3aS,5aR,5bS,9S,13S,14R,16aS,16bR)-2- {[(3R,4R,5R,6S)-4,5-dihydroxy-3-methoxy-6-methyloxan-2-yl]oxy}-9-ethyl-13-hydroxy-14-methyl-1H,2H,3H,3aH,5aH,5bH,6H,7H,9H,10H,11H,12H,13H,14H,15H,16aH,16bH-as-indaceno[3,2-d]oxacyclododecane-7,15-dione
